# isocitrate dehydrogenase (NAD+)
EC 1.1.1.41
Class: Oxidoreductases > Acting on the CH-OH group of donors > With NAD+ or NADP+ as acceptor
Systematic name: isocitrate:NAD+ oxidoreductase (decarboxylating)
Also called: isocitric dehydrogenase; beta-ketoglutaric-isocitric carboxylase; isocitric acid dehydrogenase; NAD dependent isocitrate dehydrogenase; NAD isocitrate dehydrogenase; NAD-linked isocitrate dehydrogenase; NAD-specific isocitrate dehydrogenase; NAD isocitric dehydrogenase; isocitrate dehydrogenase (NAD); IDH (ambiguous); nicotinamide adenine dinucleotide isocitrate dehydrogenase

Reaction
isocitrate + NAD+ = 2-oxoglutarate + CO2 + NADH

Reactions in KEGG
Isocitrate + NAD+ <=> 2-Oxoglutarate + CO2 + NADH + H+ (R00709)

Substrates
isocitrate; NAD+

Products
2-oxoglutarate; CO2; NADH

Pathways
Citrate cycle (TCA cycle) (map00020)
Metabolic pathways (map01100)
Biosynthesis of secondary metabolites (map01110)
Microbial metabolism in diverse environments (map01120)

Comment
Requires Mn2+ or Mg2+ for activity. Unlike EC 1.1.1.42, isocitrate dehydrogenase (NADP+), oxalosuccinate cannot be used as a substrate. In eukaryotes, isocitrate dehydrogenase exists in two forms: an NAD+-linked enzyme found only in mitochondria and displaying allosteric properties, and a non-allosteric, NADP+-linked enzyme that is found in both mitochondria and cytoplasm [7]. The enzyme from some species can also use NADP+ but much more slowly [9].

Orthologs
isocitrate dehydrogenase (NAD+) (IDH3, K00030): human IDH3A, IDH3B, IDH3G; budding yeast IDH1, IDH2; Arabidopsis IDH-IV, IDH2, IDH-VI, IDH1, IDH-III, IDH-V

History
EC 1.1.1.41 created 1961, modified 2005

References
HATHAWAY JA and ATKINSON DE. THE EFFECT OF ADENYLIC ACID ON YEAST NICOTINAMIDE ADENINE DINUCLEOTIDE ISOCITRATE DEHYDROGENASE, A POSSIBLE METABOLIC CONTROL MECHANISM. J Biol Chem 238:2875-81 (1963) PMID:14063317
KORNBERG A and PRICER WE Jr. Di- and triphosphopyridine nucleotide isocitric dehydrogenases in yeast. J Biol Chem 189:123-36 (1951) PMID:14832224
Plaut GWE. Isocitrate dehydrogenases. In: Boyer PD, Lardy H, Myrback K (eds). The Enzymes. 2nd ed. Vol. 7. New York: Academic Press; 1963. p. 105-126.
PLAUT GW and SUNG SC. Diphosphopyridine nucleotide isocitric dehydrogenase from animal tissues. J Biol Chem 207:305-14 (1954) PMID:13152105
Ramakrishnan CV and Martin SM. Isocitric dehydrogenase in Aspergillus niger. Arch Biochem Biophys 55:403-407 (1955)
VICKERY HB. A suggested new nomenclature for the isomers of isocitric acid. J Biol Chem 237:1739-41 (1962) PMID:13925783
Camacho ML et al. Isocitrate dehydrogenases from Haloferax volcanii and Sulfolobus solfataricus: enzyme purification, characterisation and N-terminal sequence. FEMS Microbiol Lett 134:85-90 (1995) PMID:8593959
Kim YO et al. Identification and functional characterization of a novel, tissue-specific NAD(+)-dependent isocitrate dehydrogenase beta subunit isoform. J Biol Chem 274:36866-75 (1999) PMID:10601238
Inoue H et al. Biochemical and molecular characterization of the NAD(+)-dependent isocitrate dehydrogenase from the chemolithotroph Acidithiobacillus thiooxidans. FEMS Microbiol Lett 214:127-32 (2002) PMID:12204383
